SCGB1A1 (Homo sapiens): relations recorded in Comparative Toxicogenomics Database
Gene-to-gene relations here were derived automatically, often by joining two papers through a shared chemical. They need not mean that one gene acts on the other.

SCGB1A1 controls expression of CASP1 [PMID 33012733]; IL1B [PMID 33012733]; IL6 [PMID 33012733]; NLRP3 [PMID 33012733]; TNF [PMID 33012733].
SCGB1A1 has its expression controlled by ASCL1 [PMID 20554700]; BMI1 [PMID 35288261].
SCGB1A1 is affected by 2,3,7,8-tetrachlorodibenzodioxine [PMID 19372248]; Aluminum [PMID 16052892, 16099050]; Arsenic [PMID 24679086]; CGP 52608 [PMID 28238834]; Ca ++ [PMID 16237193]; aflatoxin B1 [PMID 27153756]; atrazine [PMID 22378314]; naphthalene; nitric oxide [PMID 15764486]; paracetamol [PMID 22230336]; paraquat [PMID 17174135]; pentane-2,3-dione [PMID 30710127]; silicon dioxide [PMID 35288261]; sodium arsenite [PMID 34032870].
SCGB1A1 is in a complex with RORA.